Enzyme: Epha2
Species: Mus musculus
Database: iPTMnet
Note: the organism is that of the substrates

Substrates (phosphorylation sites) (1):
- Epha2 (Eph receptor A2): Y595 (UniProt); Y736 (UniProt); Y773 (UniProt); PMID 18387945
